Pyruvate kinase PKM (PKM, UniProt P14618)

Organism: Homo sapiens
EC: 2.7.1.40
Copies in the complex: 2

Function
Glycolytic enzyme that catalyzes the transfer of a phosphoryl group from phosphoenolpyruvate (PEP) to ADP, generating ATP. Stimulates POU5F1-mediated transcriptional activation. Plays a general role in caspase independent cell death of tumor cells. The ratio betwween the highly active tetrameric form and nearly inactive dimeric form determines whether glucose carbons are channeled to biosynthetic processes or used for glycolytic ATP production. The transition between the 2 forms contributes to the control of glycolysis and is important for tumor cell proliferation and survival.